(4S)-4-Hydroxy-2-oxoglutarate
KEGG compound C20485
Also called: (S)-2-Hydroxy-4-oxopentanedioate; L-4-Hydroxy-2-oxoglutarate

Properties
Formula: C5H6O6
Exact mass: 162.0164
Mol weight: 162.10

Reactions
(4S)-4-Hydroxy-2-oxoglutarate <=> Pyruvate + Glyoxylate (R10283, EC 4.1.3.16, 4.1.3.42)

Cross-references
PubChem: 163312222
